Pathway figure: Src Inhibition Blocks c-Myc Translation and Glucose Metabolism to Prevent the Development of Breast Cancer
Paper: Src Inhibition Blocks c-Myc Translation and Glucose Metabolism to Prevent the Development of Breast Cancer. Shalini Jain, et al. Cancer Res. ;75(22):4863-4875. PMC4651709, F7
Automatic matches of the figure's words to Mus musculus gene names (unchecked): Erbb2, Src, Myc

Caption: Schematic showing that Src promotes cap-dependent translation of Myc protein via activation of ERK1/2-MNK1-eIF4E pathway leading to GLUT1 expression, which in turn enhances glucose uptake by premalignant cells by controlling several metabolic pathways, such as glycolysis and the pentose phosphate pathway that contribute to premalignant cells growth.
